EC 3.4.23.16: HIV-1 retropepsin (BRENDA) (part 16 of 19)
Reaction: specific for a P1 residue that is hydrophobic, and P1' variable, but often Pro

Variants:
- comparison of the differences between subtypes B and F1 in the acquisition of major and minor protease inhibitor-associated resistance mutations and other polymorphisms in the protease gene. In untreated patients, mutations L10V, K20R, and M36I are more frequent in subtype F1, while L63P, A71T, and V77I are more prevalent in subtype B. In treated patients, K20M, D30N, G73S, I84V, and L90M, are more prevalent in subtype B, and K20T and N88S are more prevalent in subtype F1. A higher proportion of subtype F1 than of subtype B strains containing other polymorphisms is observed. V82L mutation is present with increased frequency in isolates from children compared to isolates from adults infected with both subtypes; Human immunodeficiency virus 1 [Dumans 2009]
- construction of chimeric viruses using patient-derived gag-protease sequences amplified from plasma HIV RNA and inserted into an NL4-3 backbone. The chimeric viruses generated from elite controllers display lower replication capacity than viruses from chronic progressors. Human leukocyte antigen system allele HLA-B*57 is associated with lower replication capacity than other alleles in both elite controllers and chronic progressor groups. Chimeric viruses from allele B*57 elite controllers demonstrate lower replication capacity than viruses from allele B*57 chronic progressors. Cytotoxic T-lymphocyte selection pressure on gag-protease alters virus replication capacity, and HIV-specific cytotoxic T-lymphocytes inducing escape mutations with fitness costs in this region may be important for strict viremia control in elite controllers of HIV; Human immunodeficiency virus 1 [Miura 2009]
- constuction of a hybrid comprising HIV-1 and HIV-2 retropepsin, overview; Human immunodeficiency virus 1 [Dunn 2004]
- enzyme PR mutant with mutations Q7K/L33I/L63I/C67A/C95A and the additional mutation D25N/C2-S-S-C97, in which the terminal beta-strand is linked through a disulfide bridge, is less prone to aggregation, even at a relatively high protein concentration of about 1 mM; Human immunodeficiency virus 1 [Louis 2003]
- isolation of subtype G viruses from patients with diverse amino acid combinations at codons 71, 74, 89 and 90. In isolates displaying 89I/V in combination with A71 or T74, a reversal to subtype G wild-type 89M is observed after growth in the absence of protease inhibitor. The presence of 71T in one isolate and 74S in another allows the persistence of 89I. Mutation 90M confers intermediate but significant degrees of drug resistance to ritonavir and nelfinavir in subtype G viruses. The combination of 71T or 74S, 89I and 90M results in higher levels of resistance to those protease inhibitors. 71T or 74S may stabilize 89I in the protease of subtype G; Human immunodeficiency virus 1 [Gonzalez 2008]
- modelling of PR1 mutant structures containing V32I and L76M substitutions reveals a cooperative mechanism leading to structural deformation of flap-residue 45 that can modify PR2 flexibility; Human immunodeficiency virus 1 [Triki 2018]
- observed enzyme mutations of HIV-1 protease, either naturally occuring or induced by drug therapy, are found in regions that are not structurally designed to withstand unfolding. These mutations are especially likely to occur in the flap region, a part of the protein which is not essentiall for stability of the protein, but does contribute significantly to the stability of the protease-drug complexes; Human immunodeficiency virus 1 [Wallqvist 1998]
- protease lacking the terminal residues 1-4 and 96-99 exhibits a stable monomer fold; Human immunodeficiency virus 1 [Ishima 2007]
- proteases with modified aspartic acid analogues at Asp25 or Asp125. Introduction of the beta-methyl moiety alters the protease function to varying extents depending upon ist orientation. While a beta-methyl group in the erythro orientation is the least deleterious to the specific activity of the protease, a beta-methyl group in the threo orientation, present in the modified proteins containing threo-beta-methylaspartate and beta,beta-dimethylaspartate, results in specific activities between 0 and 45% of that of the wild-type depending upon the substrate and the substituted active site position; Human immunodeficiency virus 1 [Short 2000]
- three chimeric HIV proteases are constructed by substituting amino acid residues in the HIV type 1 protease sequence with the corresponding residues from HIV type 2 in the region spanning residues 31-37 and in the active site cavity. Crystallographic analysis reveals that substitution of residues 31-37 (30's loop) with those of HIV-2 protease renders the chimera similar to HIV-2 protease in both the inhibitor binding affinity and mode of binding (two inhibitor molecules per protease dimer). However, further substitution of active site residues 47 and 82 has a compensatory effect which restores the HIV-1-like inhibitor binding mode; Human immunodeficiency virus 1 [Swairjo 1998]
- truncated enzyme PR-(5-95): displays severe aggregation. The catalytic activity is similar to that of wild-type enzyme. The lower kcat/Km observed for Pr-(5-99) using five different substrates suggests that only a small fraction of the protein contrubutes to the observed activity. PR-(1-95) does not exhibit detectable cleavage of any of the substrates tested; Human immunodeficiency virus 1 [Ishima 2001]
- A28S (the ratio of turnover number to Km-value for the substrate TATIMMQRGN is 1527fold lower than that for the wild-type enzyme. The ratio of turnover number to Km-value for the substrate RQGTVSFNFPQITL is 1488fold lower than that for the wild-type enzyme); Human immunodeficiency virus 1 [Hong 1998b]
- A28S (with VSQNYPIVQ the turnover-number of the mutant enzyme is 37% of that of the wild-type enzyme); Human immunodeficiency virus 1 [Ermolieff 1998]
- A71T (in untreated patients, mutations L10V, K20R, and M36I are more frequent in subtype F1, while L63P, A71T, and V77I are more prevalent in subtype B); Human immunodeficiency virus 1 [Dumans 2009]
- A71V (site-directed mutagenesis of wild-type V6 enzyme, non-active-site mutation, inhibitor binding structure analysis); Human immunodeficiency virus 1 [Clemente 2004]
- A71V/V82T/I84V (site-directed mutagenesis, the mutant enzyme shows altered interactions with inhibitors compared to the wild-type enzyme); Human immunodeficiency virus 1 [Skalova 2006]
- C67A (kcat/Km ratio for KARV-Nle-Phe(NO2)-EA-Nle-NH2 as substrate is similar to that of the wild-type enzyme); Human immunodeficiency virus 1 [Vance 1997]
- C67A (naturally occuring mutation); Human immunodeficiency virus 1 [Triki 2018]
- C67A/C95A (urea denaturation is unchanged from that of the wild-type enzyme. Kcat/Km ratio for KARV-Nle-Phe(NO2)-EA-Nle-NH2 as substrate is similar to that of the wild-type enzyme); Human immunodeficiency virus 1 [Vance 1997]
- C95A (naturally occuring mutation); Human immunodeficiency virus 1 [Triki 2018]
- D25N (inactive); Human immunodeficiency virus 1 [Torbeev 2009, Hallengaerd 2011, Windsor 2018, Deshmukh 2017]
- D25N (inactive mutant enzyme); Human immunodeficiency virus 1 [Prabu-Jeyabalan 2002]
- D25N (mutation increases the equilibrium dimer dissociation constant by a factor of more than 100fold relative to wild-type. In the absence of inhibitor, NMR studies reveal clear structural differences between wild-type and mutant enzyme in the relatively mobile P1 loop (residues 79-83) and flap regions, and differential scanning calorimetric analyses show that the mutation lowers the stabilities of both the monomer and dimer folds by 5 and 7.3°C, respectively. Complexation with acetyl-Thr-Ile-Nle-r-Nle-Gln-Arg-NH2 stabilizes both dimers, the effect on their Tm is smaller for the mutant enzyme (6.2°C) than for wild-type enzyme (8.7°C). The Tm of mutant enzyme/darunavir increases by only 3°C relative to free mutant enzyme, as compared with a 22°C increase for wild-type enzyme/darunavir. Mutation increases the ligand dissociation constant of mutant enzyme/darunavir by a factor of about 1000000 relative to wild-type enzyme/darunavir); Human immunodeficiency virus 1 [Sayer 2008a]
- D29N (the mutation can largely reduce the binding capability of the two peptides ARVLAEAM and NLAFPQGE as compared to the wild type enzyme); Human immunodeficiency virus 1 [Lv 2017]
- D30N (drug resistance with nelfinavir); Human immunodeficiency virus 1 [Beck 2002]
- D30N (in treated patients, K20M, D30N, G73S, I84V, and L90M, are more prevalent in subtype B, and K20T and N88S are more prevalent in subtype F1); Human immunodeficiency virus 1 [Dumans 2009]
- D30N (inhibitor nelfinavir-resistant mutant); Human immunodeficiency virus 1 [Laco 2015]
- D30N (key residue mutation of drug resistance to inhibitors in clinical use); Human immunodeficiency virus 1 [Chen 2010]
- D30N (mutant of HIV-1 protease subtype B, kcat/Km is 4.2fold lower than wild-type value); Human immunodeficiency virus 1 [Coman 2008]
- D30N (mutant of HIV-1 protease subtype C, kcat/Km is 1.8fold lower than wild-type value); Human immunodeficiency virus 1 [Coman 2008]
- D30N (similar to wild-type enzyme in stability towards urea denaturation. The kcat/Km ratio for the substrate KARVLAEAMS is 113% of that for the autoproteolysis resistant variant Q7K/L33I/L63I/C67A/C95A); Human immunodeficiency virus 1 [Mahalingam 1999]
- D30N (the mutation is associated with decreased susceptibility to protease inhibitor nelfinavir); Human immunodeficiency virus 1 [Rhee 2010]
- D30N/L63P/N88D (mutations in drug-resistant clinical isolates); Human immunodeficiency virus 1 [Nalam 2010]
- D30N/L90M (mutant of HIV-1 protease subtype B, kcat/Km is 9.2fold lower than wild-type value); Human immunodeficiency virus 1 [Coman 2008]
- D30N/L90M (mutant of HIV-1 protease subtype C, kcat/Km is 1.9fold lower than wild-type value); Human immunodeficiency virus 1 [Coman 2008]
- D30N/N88D (inhibitor nelfinavir-resistant mutant); Human immunodeficiency virus 1 [Laco 2015]
- D30N/N88D (mutant of HIV-1 protease subtype B, kcat/Km is 1.4fold lower than wild-type value); Human immunodeficiency virus 1 [Coman 2008]
- D30N/N88D (mutant of HIV-1 protease subtype C, kcat/Km is 1.9fold lower than wild-type value); Human immunodeficiency virus 1 [Coman 2008]
- F53L (site-directed mutagenesis in the flexible flap region, the mutation leads to 15% reduced catalytic efficiency, 20fold higher resistance against indinavir, and reduced dimer stability); Human immunodeficiency virus 1 [Liu 2006]
- F53L (the mutation is associated with decreased susceptibility to protease inhibitor saquinavir); Human immunodeficiency virus 1 [Rhee 2010]
- G48H (with VSQNYPIVQ the turnover-number of the mutant enzyme is 60% of that of the wild-type enzyme, with VSQNYPIVQ the KM-value of the mutant enzyme is 2.2fold higher than the Km-value of the wild-type enzyme); Human immunodeficiency virus 1 [Ermolieff 1998]
- G48V (drug resistance with saquinavir); Human immunodeficiency virus 1 [Beck 2002]
- G48V (half maximal activity at 0.7 M urea compared to 1.8 M for the wild-type enzyme); Human immunodeficiency virus 1 [Mahalingam 1999]
- G48V (less loss of activity with saquinavir as inhibitor, Ki is 13.5fold higher); Human immunodeficiency virus 1 [Ermolieff 1997]
- G48V (mutant enzyme with 9.3% of the activity of the wild-type enzyme with VSQNYPIVQ as substrate); Human immunodeficiency virus 1 [Ermolieff 1997, Ermolieff 1998]
- G48V (mutation in flap region. About 30% of wild-type activity, poor inhibition by saquinavir and darunavir); Human immunodeficiency virus 1 [Liu 2008]
- G48V (the kcat/Km ratio for the substrate KARVLAEAMS is 55% of that for the autoproteolysis resistant variant Q7K/L33I/L63I/C67A/C95A); Human immunodeficiency virus 1 [Beck 2002, Ermolieff 1997, Ermolieff 1998, Mahalingam 1999]
- G48V (the mutation is associated with decreased susceptibility to protease inhibitor saquinavir and nelfinavir); Human immunodeficiency virus 1 [Rhee 2010]
- G48V/L90M (mutant enzyme with 1.7% of the activity of the wild-type enzyme with VSQNYPIVQ as substrate, less loss of activity with saquinavir as inhibitor, Ki is 419fold higher than that of the wild-type enzyme); Human immunodeficiency virus 1 [Ermolieff 1997]
- G48V/L90M (mutant exhibits wild-type preference for large hydrophobic residues, especially Phe, in the P1' substrate position); Human immunodeficiency virus 1 [Ridky 1998]
- G73S (in treated patients, K20M, D30N, G73S, I84V, and L90M, are more prevalent in subtype B, and K20T and N88S are more prevalent in subtype F1); Human immunodeficiency virus 1 [Dumans 2009]
- G73S (site-directed mutagenesis, drug-resistant mutant); Human immunodeficiency virus 1 [Liu 2005]
- G73S (the mutation is associated with decreased susceptibility to protease inhibitors saquinavir, indinavir and nelfinavir); Human immunodeficiency virus 1 [Rhee 2010]
- G86A (the mutant exhibits about 6000fold lower catalytic activity than the wild type enzyme); Human immunodeficiency virus 1 [Ishima 2010]
- G86S (the mutant has undetectable catalytic activity); Human immunodeficiency virus 1 [Ishima 2010]
- I47AV (the mutation is associated with decreased susceptibility to protease inhibitors atazanavir and lopinavir); Human immunodeficiency virus 1 [Rhee 2010]
- I47V (the mutation is associated with decreased susceptibility to protease inhibitors darunavir and tipranavir); Human immunodeficiency virus 1 [Rhee 2010]
- I50V (analysis of kinetic parameters); Human immunodeficiency virus 1 [Boettcher 2008]
- I50V (key residue mutation of drug resistance); Human immunodeficiency virus 1 [Hu 2010]
- I50V (key residue mutation of drug resistance to inhibitors in clinical use); Human immunodeficiency virus 1 [Chen 2010]
- I50V (mutation in flap region. About 10% of wild-type activity); Human immunodeficiency virus 1 [Liu 2008]
- I50V (site-directed mutagenesis, drug-resistant mutant); Human immunodeficiency virus 1 [Liu 2005]
- I50V (the mutation is associated with decreased susceptibility to protease inhibitors atazanavir, darunavir and lopinavir); Human immunodeficiency virus 1 [Rhee 2010]
- I50V/A71V (mutations in drug-resistant clinical isolates); Human immunodeficiency virus 1 [Nalam 2010]
- I50V/G73S/I84V (inhibitor amprenavir-resistant mutant); Human immunodeficiency virus 1 [Laco 2015]
- I50V/I84V (inhibitor amprenavir-resistant mutant); Human immunodeficiency virus 1 [Laco 2015]
- I54AMV (the mutation is associated with decreased susceptibility to protease inhibitor tipranavir); Human immunodeficiency virus 1 [Rhee 2010]
- I54LM (the mutation is associated with decreased susceptibility to protease inhibitor atazanavir and darunavir); Human immunodeficiency virus 1 [Rhee 2010]
- I54LMV (the mutation is associated with decreased susceptibility to protease inhibitor lopinavir); Human immunodeficiency virus 1 [Rhee 2010]
- I54M (mutation in flap region. Activity comparable to wild-type); Human immunodeficiency virus 1 [Liu 2008]
- I54TV (the mutation is associated with decreased susceptibility to protease inhibitor saquinavir); Human immunodeficiency virus 1 [Rhee 2010]
- I54V (mutation in flap region. About 40% of wild-type activity); Human immunodeficiency virus 1 [Liu 2008]
- I54V (site-directed mutagenesis of wild-type V6 enzyme, non-active-site mutation, the mutation leads to resistance against ritonavir, inhibitor binding structure analysis); Human immunodeficiency virus 1 [Clemente 2004]
- I54V (the mutant enzyme is resistant against inhibition by darunavir and nelfinavir); Human immunodeficiency virus 1 [Lv 2017]
- I54V (the mutation is associated with decreased susceptibility to protease inhibitors indinavir and nelfinavir); Human immunodeficiency virus 1 [Rhee 2010]
- I54V/I84V (site-directed mutagenesis of wild-type V6 enzyme, non-active-site mutation, the mutation leads to resistance against ritonavir, inhibitor binding structure analysis); Human immunodeficiency virus 1 [Clemente 2004]
- I54V/V82A/L90M (confer strong resistence to ritonavir, but not to amprenavir); Human immunodeficiency virus 1 [Dirauf 2010]
- I84AV (the mutation is associated with decreased susceptibility to protease inhibitor atazanavir, saquinavir, indinavir, lopinavir and nelfinavir); Human immunodeficiency virus 1 [Rhee 2010]
- I84V (HIV-1 pNL4-3 clones with a single V82L or I84V mutation are phenotypically resistant to A-790742 and ritonavir); Human immunodeficiency virus 1 [Dekhtyar 2008]
- I84V (analysis of kinetic parameters); Human immunodeficiency virus 1 [Boettcher 2008]
- I84V (in treated patients, K20M, D30N, G73S, I84V, and L90M, are more prevalent in subtype B, and K20T and N88S are more prevalent in subtype F1); Human immunodeficiency virus 1 [Dumans 2009]
- I84V (key residue mutation of drug resistance); Human immunodeficiency virus 1 [Hu 2010]
- I84V (mutant exhibits wild-type preference for large hydrophobic residues, especially Phe, in the P1' substrate position); Human immunodeficiency virus 1 [Ridky 1998]
- I84V (occuring in HIV-1 variant, (3R,3aS,6aR)-hexahydrofuro[2,3-b]furan-3-yl [(2S,3R)-3-hydroxy-4-[(7Z)-13-methoxy-1,1-dioxido-3,4,5,6,9,10-hexahydro-2H-11,1,2-benzoxathiazacyclotridecin-2-yl]-1-phenylbutan-2-yl]carbamate (GRL-216) prevented from blocking dimerization, HIV-1 resistence to (3R,3aS,6aR)-hexahydrofuro[2,3-b]furan-3-yl [(2S,3R)-3-hydroxy-4-[(7Z)-13-methoxy-1,1-dioxido-3,4,5,6,9,10-hexahydro-2H-11,1,2-benzoxathiazacyclotridecin-2-yl]-1-phenylbutan-2-yl]carbamate (GRL-216)); Human immunodeficiency virus 1 [Tojo 2010]
- I84V (site-directed mutagenesis of wild-type V6 enzyme, active-site mutation, the mutation leads to resistance against ritonavir, the mutant shows 10fold reduced catalytic effciency compared to the wild-type enzyme, inhibitor binding structure analysis); Human immunodeficiency virus 1 [Clemente 2004]
- I84V (site-directed mutagenesis, kinetic and structural studies); Human immunodeficiency virus 1 [Tie 2004]
- I84V (the mutation is associated with decreased susceptibility to protease inhibitors darunavir and tipranavir); Human immunodeficiency virus 1 [Rhee 2010]
- I84V (with VSQNYPIVQ the turnover-number of the mutant enzyme is 19% of that of the wild-type enzyme, with VSQNYPIVQ the KM-value of the mutant enzyme is 7.2fold higher than the Km-value of the wild-type enzyme); Human immunodeficiency virus 1 [Ermolieff 1998]
- K20M (in treated patients, K20M, D30N, G73S, I84V, and L90M, are more prevalent in subtype B, and K20T and N88S are more prevalent in subtype F1); Human immunodeficiency virus 1 [Dumans 2009]
- K20R (in untreated patients, mutations L10V, K20R, and M36I are more frequent in subtype F1, while L63P, A71T, and V77I are more prevalent in subtype B); Human immunodeficiency virus 1 [Dumans 2009]
- K20R (site-directed mutagenesis of wild-type V6 enzyme, non-active-site mutation, inhibitor binding structure analysis); Human immunodeficiency virus 1 [Clemente 2004]
- K20T (in treated patients, K20M, D30N, G73S, I84V, and L90M, are more prevalent in subtype B, and K20T and N88S are more prevalent in subtype F1); Human immunodeficiency virus 1 [Dumans 2009]
- K43T (the mutation is associated with decreased susceptibility to protease inhibitor tipranavir); Human immunodeficiency virus 1 [Rhee 2010]
- K45I (mutant with significantly increased stability with half-maximal activity at 3.3 mM urea compared to 1.8 M urea for the wild-type enzyme. The kcat/Km ratio for the substrate KARVLAEAMS is 106% of that for the autoproteolysis resistant variant Q7K/L33I/L63I/C67A/C95A); Human immunodeficiency virus 1 [Mahalingam 1999]
- L10F (the mutation is associated with decreased susceptibility to protease inhibitors atazanavir, lopinavir and indinavir); Human immunodeficiency virus 1 [Rhee 2010]
- L10FI (the mutation is associated with decreased susceptibility to protease inhibitor nelfinavir); Human immunodeficiency virus 1 [Rhee 2010]
- L10I (the mutant enzyme is resistant against inhibition by darunavir and tipranavir); Human immunodeficiency virus 1 [Lv 2017]
- L10I/G48V/I54V/L63P/V82A (mutations in drug-resistant clinical isolates); Human immunodeficiency virus 1 [Nalam 2010]
- L10I/G48V/I54V/V82A (multi-drug-resistant variant); Human immunodeficiency virus 1 [Yu 2015]
- L10I/K45R/I54V/L63P/A71V/V82T/L90M/I93L (dimerization study on mutant protease PRMDR derived from an HIV-1-infected patient on antiviral therapy. PRMDR contains eight drug-resistant related mutations that often arise in patients on antiviral therapy, none of these mutations reside in the N- or C-terminal regions that make up the dimerization interface. PRMDR is highly resistant to autoproteolysis. Incubation with dimerization inhibitors such as peptide P27 leads to dose- and time-dependent formation of protease monomers, while incubation with a active-site inhibitor does not change the elution profile of the protease. The monomeric protease induced by P27 has fluorescent characteristics consistent with unfolded protein); Human immunodeficiency virus 1 [Davis 2009]
- L10I/L63P/A71V/G73S/I84V/L90M (drug-resistant mutant); Human immunodeficiency virus 1 [Ali 2010]
- L10I/L63P/A71V/G73S/I84V/L90M (mutations in drug-resistant clinical isolates); Human immunodeficiency virus 1 [Nalam 2010]
- L10V (in untreated patients, mutations L10V, K20R, and M36I are more frequent in subtype F1, while L63P, A71T, and V77I are more prevalent in subtype B); Human immunodeficiency virus 1 [Dumans 2009]
- L24I (the mutation is associated with decreased susceptibility to protease inhibitors lopinavir and indinavir); Human immunodeficiency virus 1 [Rhee 2010]
- L24I/M46I/F53L/L63P/V77I/V82A (associated with resistance to saquinavir, nelfinavir, ritonavir and TL3); Human immunodeficiency virus 1 [Chang 2010]
- L33F (site-directed mutagenesis of wild-type V6 enzyme, non-active-site mutation, inhibitor binding structure analysis); Human immunodeficiency virus 1 [Clemente 2004]
- L33F (the mutation is associated with decreased susceptibility to protease inhibitors atazanavir, darunavir, tipranavir and lopinavir); Human immunodeficiency virus 1 [Rhee 2010]
- L33I (naturally occuring mutation); Human immunodeficiency virus 1 [Triki 2018]
- L42I (site-directed mutagenesis, drug-resistant mutant); Human immunodeficiency virus 1 [Liu 2005]
- L63I (naturally occuring mutation); Human immunodeficiency virus 1 [Triki 2018]
- L63P (in untreated patients, mutations L10V, K20R, and M36I are more frequent in subtype F1, while L63P, A71T, and V77I are more prevalent in subtype B); Human immunodeficiency virus 1 [Dumans 2009]
- L63P (site-directed mutagenesis of wild-type V6 enzyme, non-active-site mutation, inhibitor binding structure analysis); Human immunodeficiency virus 1 [Clemente 2004]
- L63P/V82T/I84V (crystallized mutant protein); Human immunodeficiency virus 1 [Mahalingam 2010]
- L76M (site-directed mutagenesis, mutant enzyme structure modelling); Human immunodeficiency virus 1 [Triki 2018]
- L76V (the mutation is associated with decreased susceptibility to protease inhibitors atazanavir, darunavir, indinavir and lopinavir); Human immunodeficiency virus 1 [Rhee 2010]
- L76V (virus with mutation L76V in protease or I437T/V in gag may be already resistant to darunavir); Human immunodeficiency virus 1 [Lambert-Niclot 2008]
- L89V (the mutation is associated with decreased susceptibility to protease inhibitor darunavir); Human immunodeficiency virus 1 [Rhee 2010]
- L90M (drug resistance with indinavir and saquinavir); Human immunodeficiency virus 1 [Beck 2002]
- L90M (in treated patients, K20M, D30N, G73S, I84V, and L90M, are more prevalent in subtype B, and K20T and N88S are more prevalent in subtype F1); Human immunodeficiency virus 1 [Dumans 2009]
- L90M (mutant enzyme with 7.9% of the activity of the wild-type enzyme with VSQNYPIVQ as substrate, less loss of activity with saquinavir as inhibitor, Ki is 3fold higher); Human immunodeficiency virus 1 [Ermolieff 1997]
- L90M (mutant of HIV-1 protease subtype B, kcat/Km is nearly identical to wild-type value); Human immunodeficiency virus 1 [Coman 2008]
- L90M (mutant of HIV-1 protease subtype C, kcat/Km is 1.6fold lower than wild-type value); Human immunodeficiency virus 1 [Coman 2008]
- L90M (site-directed mutagenesis of wild-type V6 enzyme, non-active-site mutation, inhibitor binding structure analysis); Human immunodeficiency virus 1 [Clemente 2004]
- L90M (the kcat/Km ratio for the substrate KARVLAEAMS is 44% of that for the autoproteolysis resistant variant Q7K/L33I/L63I/C67A/C95A. Half maximal activity at 1.0 M urea compared to 1.8 M for the wild-type enzyme); Human immunodeficiency virus 1 [Mahalingam 1999]
- L90M (the mutant enzyme is resistant against inhibition by darunavir and tipranavir); Human immunodeficiency virus 1 [Lv 2017]
- L90M (the mutation is associated with decreased susceptibility to protease inhibitors saquinavir, indinavir and nelfinavir); Human immunodeficiency virus 1 [Rhee 2010]
- L90M (with VSQNYPIVQ the turnover-number of the mutant enzyme is 6% of that of the wild-type enzyme, with VSQNYPIVQ the KM-value of the mutant enzyme is 76% of the Km-value of the wild-type enzyme); Human immunodeficiency virus 1 [Ermolieff 1998]
- M36I (in untreated patients, mutations L10V, K20R, and M36I are more frequent in subtype F1, while L63P, A71T, and V77I are more prevalent in subtype B); Human immunodeficiency virus 1 [Dumans 2009]

References:
[Beck 2002] Beck, Z.Q.; Morris, G.M.; Elder, J.H. Defining HIV-1 protease substrate selectivity (2002), Curr. Drug Targets Infect. Disord., 2, 37-50.
[Ridky 1998] Ridky, T.W.; Kikonyogo, A.; Leis, J.; Gulnik, S.; Copeland, T.; Erickson, J.; Wlodawer, A.; Kurinov, I.; Harrison, R.W.; Weber, I.T. Drug-resistant HIV-1 proteases identify enzyme residues important for substrate selection and catalytic rate (1998), Biochemistry, 37, 13835-13845.
[Swairjo 1998] Swairjo, M.A.; Towler, E.M.; Debouck, C.; Abdel-Meguid, S.S. Structural role of the 30's loop in determining the ligand specificity of the human immunodeficiency virus Protease (1998), Biochemistry, 37, 10928-10936.
[Ermolieff 1997] Ermolieff, J.; Lin, X.; Tang, J. Kinetic properties of saquinavir-resistant mutants of human immunodeficiency virus type 1 protease and their implications in drug resistance in vivo (1997), Biochemistry, 36, 12364-12370.
[Ermolieff 1998] Ermolieff, J.; Lin, X.; Tang, J. The effect of substrates on the kinetics and the in vivo threshold activity of mutant HIV-1 proteases (1998), Adv. Exp. Med. Biol., 436, 47-51.
[Short 2000] Short, G.F., 3rd; Laikhter, A.L.; Lodder, M.; Shayo, Y.; Arslan, T.; Hecht, S.M. Probing the S1/S1' substrate binding pocket geometry of HIV-1 protease with modified aspartic acid analogues (2000), Biochemistry, 39, 8768-8781.
[Mahalingam 1999] Mahalingam, B.; Louis, J.M.; Reed, C.C.; Adomat, J.M.; Krouse, J.; Wang, Y.F.; Harrison, R.W.; Weber, I.T. Structural and kinetic analysis of drug resistant mutants of HIV-1 protease (1999), Eur. J. Biochem., 263, 238-245.
[Prabu-Jeyabalan 2002] Prabu-Jeyabalan, M.; Nalivaika, E.; Schiffer, C.A. Substrate shape determines specificity of recognition for HIV-1 protease: analysis of crystal structures of six substrate complexes (2002), Structure, 10, 369-381.
[Vance 1997] Vance, J.E.; LeBlanc, D.A.; Wingfield, P.; London, R.E. Conformational selectivity of HIV-1 protease cleavage of X-Pro peptide bonds and its implications (1997), J. Biol. Chem., 272, 15603-15606.
[Ishima 2001] Ishima, R.; Ghirlando, R.; Tozser, J.; Gronenborn, A.M.; Torchia, D.A.; Louis, J.M. Folded monomer of HIV-1 protease (2001), J. Biol. Chem., 276, 49110-49116.
[Louis 2003] Louis, J.M.; Ishima, R.; Nesheiwat, I.; Pannell, L.K.; Lynch, S.M.; Torchia, D.A.; Gronenborn, A.M. Revisiting monomeric HIV-1 protease. Characterization and redesign for improved properties (2003), J. Biol. Chem., 278, 6085-6092.
[Hong 1998b] Hong, L.; Hartsuck, J.A.; Foundling, S.; Ermolieff, J.; Tang, J. Active-site mobility in human immunodeficiency virus, type 1, protease as demonstrated by crystal structure of A28S mutant (1998), Protein Sci., 7, 300-305.
[Wallqvist 1998] Wallqvist, A.; Smythers, G.W.; Covell, D.G. A cooperative folding unit in HIV-1 protease. Implications for protein stability and occurrence of drug-induced mutations (1998), Protein Eng., 11, 999-1005.
[Clemente 2004] Clemente, J.C.; Moose, R.E.; Hemrajani, R.; Whitford, L.R.; Govindasamy, L.; Reutzel, R.; McKenna, R.; Agbandje-McKenna, M.; Goodenow, M.M.; Dunn, B.M. Comparing the accumulation of active- and nonactive-site mutations in the HIV-1 protease (2004), Biochemistry, 43, 12141-12151.
[Dunn 2004] Dunn, B.M. Human immunodeficiency virus 2 retropepsin (2004), Handbook of Proteolytic Enzymes (Barrett, A. J. ; Rowlings, N. D. ; Woessner, J. F. , eds. ), 1, 154-157.
[Skalova 2006] Skalova, T.; Dohnalek, J.; Duskova, J.; Petrokova, H.; Hradilek, M.; Soucek, M.; Konvalinka, J.; Hasek, J. HIV-1 protease mutations and inhibitor modifications monitored on a series of complexes. Structural basis for the effect of the A71V mutation on the active site (2006), J. Med. Chem., 49, 5777-5784.
[Tie 2004] Tie, Y.; Boross, P.I.; Wang, Y.F.; Gaddis, L.; Hussain, A.K.; Leshchenko, S.; Ghosh, A.K.; Louis, J.M.; Harrison, R.W.; Weber, I.T. High resolution crystal structures of HIV-1 protease with a potent non-peptide inhibitor (UIC-94017) active against multi-drug-resistant clinical strains (2004), J. Mol. Biol., 338, 341-352.
[Liu 2005] Liu, F.; Boross, P.I.; Wang, Y.F.; Tozser, J.; Louis, J.M.; Harrison, R.W.; Weber, I.T. Kinetic, stability, and structural changes in high-resolution crystal structures of HIV-1 protease with drug-resistant mutations L24I, I50V, and G73S (2005), J. Mol. Biol., 354, 789-800.
[Liu 2006] Liu, F.; Kovalevsky, A.Y.; Louis, J.M.; Boross, P.I.; Wang, Y.F.; Harrison, R.W.; Weber, I.T. Mechanism of drug resistance revealed by the crystal structure of the unliganded HIV-1 protease with F53L mutation (2006), J. Mol. Biol., 358, 1191-1199.
[Coman 2008] Coman, R.M.; Robbins, A.H.; Fernandez, M.A.; Gilliland, C.T.; Sochet, A.A.; Goodenow, M.M.; McKenna, R.; Dunn, B.M. The contribution of naturally occurring polymorphisms in altering the biochemical and structural characteristics of HIV-1 subtype C protease (2008), Biochemistry, 47, 731-743.
[Ishima 2007] Ishima, R.; Torchia, D.A.; Louis, J.M. Mutational and structural studies aimed at characterizing the monomer of HIV-1 protease and its precursor (2007), J. Biol. Chem., 282, 17190-17199.
[Sayer 2008a] Sayer, J.M.; Liu, F.; Ishima, R.; Weber, I.T.; Louis, J.M. Effect of the active-site D25N mutation on the structure, stability and ligand binding of the mature HIV-1 protease (2008), J. Biol. Chem., 283, 13459-13470.
[Dekhtyar 2008] Dekhtyar, T.; Ng, T.I.; Lu, L.; Masse, S.; DeGoey, D.A.; Flosi, W.J.; Grampovnik, D.J.; Klein, L.L.; Kempf, D.J.; Molla, A. Characterization of a novel human immunodeficiency virus type 1 protease inhibitor, A-790742 (2008), Antimicrob. Agents Chemother., 52, 1337-1344.
[Davis 2009] Davis, D.A.; Tebbs, I.R.; Daniels, S.I.; Stahl, S.J.; Kaufman, J.D.; Wingfield, P.; Bowman, M.J.; Chmielewski, J.; Yarchoan, R. Analysis and characterization of dimerization inhibition of a multi-drug-resistant human immunodeficiency virus type 1 protease using a novel size-exclusion chromatographic approach (2009), Biochem. J., 419, 497-506.
[Dumans 2009] Dumans, A.T.; Barreto, C.C.; Santos, A.F.; Arruda, M.; Sousa, T.M.; Machado, E.S.; Sabino, E.C.; Brindeiro, R.M.; Tanuri, A.; Duarte, A.J.; Soares, M.A. Distinct resistance mutation and polymorphism acquisition in HIV-1 protease of subtypes B and F1 from children and adult patients under virological failure (2009), Infect. Genet. Evol., 9, 62-70.
[Gonzalez 2008] Gonzalez, L.M.; Santos, A.F.; Abecasis, A.B.; Van Laethem, K.; Soares, E.A.; Deforche, K.; Tanuri, A.; Camacho, R.; Vandamme, A.M.; Soares, M.A. Impact of HIV-1 protease mutations A71V/T and T74S on M89I/V-mediated protease inhibitor resistance in subtype G isolates (2008), J. Antimicrob. Chemother., 61, 1201-1204.
[Lambert-Niclot 2008] Lambert-Niclot, S.; Flandre, P.; Malet, I.; Canestri, A.; Soulie, C.; Tubiana, R.; Brunet, C.; Wirden, M.; Katlama, C.; Calvez, V.; Marcelin, A.G. Impact of gag mutations on selection of darunavir resistance mutations in HIV-1 protease (2008), J. Antimicrob. Chemother., 62, 905-908.
[Liu 2008] Liu, F.; Kovalevsky, A.Y.; Tie, Y.; Ghosh, A.K.; Harrison, R.W.; Weber, I.T. Effect of flap mutations on structure of HIV-1 protease and inhibition by saquinavir and darunavir (2008), J. Mol. Biol., 381, 102-115.
[Boettcher 2008] Boettcher, J.; Blum, A.; Heine, A.; Diederich, W.E.; Klebe, G. Structural and kinetic analysis of pyrrolidine-based inhibitors of the drug-resistant Ile84Val mutant of HIV-1 protease (2008), J. Mol. Biol., 383, 347-357.
[Miura 2009] Miura, T.; Brockman, M.A.; Brumme, Z.L.; Brumme, C.J.; Pereyra, F.; Trocha, A.; Block, B.L.; Schneidewind, A.; Allen, T.M.; Heckerman, D.; Walker, B.D. HLA-associated alterations in replication capacity of chimeric NL4-3 viruses carrying gag-protease from elite controllers of human immunodeficiency virus type 1 (2009), J. Virol., 83, 140-149.
[Tojo 2010] Tojo, Y.; Koh, Y.; Amano, M.; Aoki, M.; Das, D.; Ghosh, A.K.; Mitsuya, H. Novel Protease Inhibitors (PIs) Containing Macrocyclic Components and 3(R),3a(S),6a(R)-bis-Tetrahydrofuranylurethane (bis-THF) That Are Potent Against Multi-PI-Resistant HIV-1 Variants In Vitro (2010), Antimicrob. Agents Chemother., 54, 3460-3470.
[Chang 2010] Chang, M.W.; Giffin, M.J.; Muller, R.; Savage, J.; Lin, Y.C.; Hong, S.; Jin, W.; Whitby, L.R.; Elder, J.H.; Boger, D.L.; Torbett, B.E. Identification of broad-based HIV-1 protease inhibitors from combinatorial libraries (2010), Biochem. J., 429, 527-532.
[Hu 2010] Hu, G.D.; Zhu, T.; Zhang, S.L.; Wang, D.; Zhang, Q.G. Some insights into mechanism for binding and drug resistance of wild type and I50V V82A and I84V mutations in HIV-1 protease with GRL-98065 inhibitor from molecular dynamic simulations (2010), Eur. J. Med. Chem., 45, 227-235.
[Torbeev 2009] Torbeev, V.Y.; Raghuraman, H.; Mandal, K.; Senapati, S.; Perozo, E.; Kent, S.B. Dynamics of "flap" structures in three HIV-1 protease/inhibitor complexes probed by total chemical synthesis and pulse-EPR spectroscopy (2009), J. Am. Chem. Soc., 131, 884-885.
[Mahalingam 2010] Mahalingam, A.K.; Axelsson, L.; Ekegren, J.K.; Wannberg, J.; Kihlstroem, J.; Unge, T.; Wallberg, H.; Samuelsson, B.; Larhed, M.; Hallberg, A. HIV-1 protease inhibitors with a transition-state mimic comprising a tertiary alcohol: improved antiviral activity in cells (2010), J. Med. Chem., 53, 607-615.
[Dirauf 2010] Dirauf, P.; Meiselbach, H.; Sticht, H. Effects of the V82A and I54V mutations on the dynamics and ligand binding properties of HIV-1 protease (2010), J. Mol. Model., 16, 1577-1583.
[Chen 2010] Chen, J.; Zhang, S.; Liu, X.; Zhang, Q. Insights into drug resistance of mutations D30N and I50V to HIV-1 protease inhibitor TMC-114: free energy calculation and molecular dynamic simulation (2010), J. Mol. Model., 16, 459-468.
[Nalam 2010] Nalam, M.N.; Ali, A.; Altman, M.D.; Reddy, G.S.; Chellappan, S.; Kairys, V.; Ozen, A.; Cao, H.; Gilson, M.K.; Tidor, B.; Rana, T.M.; Schiffer, C.A. Evaluating the substrate-envelope hypothesis: structural analysis of novel HIV-1 protease inhibitors designed to be robust against drug resistance (2010), J. Virol., 84, 5368-5378.
[Rhee 2010] Rhee, S.Y.; Taylor, J.; Fessel, W.J.; Kaufman, D.; Towner, W.; Troia, P.; Ruane, P.; Hellinger, J.; Shirvani, V.; Zolopa, A.; Shafer, R.W. HIV-1 protease mutations and protease inhibitor cross-resistance (2010), Antimicrob. Agents Chemother., 54, 4253-4261.
[Ali 2010] Ali, A.; Reddy, G.S.; Nalam, M.N.; Anjum, S.G.; Cao, H.; Schiffer, C.A.; Rana, T.M. Structure-based design, synthesis, and structure-activity relationship studies of HIV-1 protease inhibitors incorporating phenyloxazolidinones (2010), J. Med. Chem., 53, 7699-7708.
[Ishima 2010] Ishima, R.; Gong, Q.; Tie, Y.; Weber, I.; Louis, J. Highly conserved glycine 86 and arginine 87 residues contribute differently to the structure and activity of the mature HIV-1 protease (2010), Proteins, 78, 1015-1025.
[Hallengaerd 2011] Hallengaerd, D.; Haller, B.K.; Petersson, S.; Boberg, A.; Maltais, A.K.; Isaguliants, M.; Wahren, B.; Brave, A. Increased expression and immunogenicity of HIV-1 protease following inactivation of the enzymatic activity (2011), Vaccine, 29, 839-848.
[Windsor 2018] Windsor, I.W.; Raines, R.T. A substrate selected by phage display exhibits enhanced side-chain hydrogen bonding to HIV-1 protease (2018), Acta Crystallogr. Sect. D, 74, 690-694 .
[Laco 2015] Laco, G.S. HIV-1 protease substrate-groove Role in substrate recognition and inhibitor resistance (2015), Biochimie, 118, 90-103 .
[Lv 2017] Lv, Y.; Li, J.; Fang, J.; Jiao, X.; Yan, L.; Shan, B. Systematic profiling of substrate binding response to multidrug-resistant mutations in HIV-1 protease Implication for combating drug resistance (2017), J. Mol. Graph. Model., 74, 83-88 .
[Deshmukh 2017] Deshmukh, L.; Tugarinov, V.; Louis, J.M.; Clore, G.M. Binding kinetics and substrate selectivity in HIV-1 protease-Gag interactions probed at atomic resolution by chemical exchange NMR (2017), Proc. Natl. Acad. Sci. USA, 114, E9855-E9862 .
[Yu 2015] Yu, Y.; Wang, J.; Shao, Q.; Shi, J.; Zhu, W. Effects of drug-resistant mutations on the dynamic properties of HIV-1 protease and inhibition by amprenavir and darunavir (2015), Sci. Rep., 5, 10517 .
[Triki 2018] Triki, D.; Billot, T.; Visseaux, B.; Descamps, D.; Flatters, D.; Camproux, A.C.; Regad, L. Exploration of the effect of sequence variations located inside the binding pocket of HIV-1 and HIV-2 proteases (2018), Sci. Rep., 8, 5789 .